MNXR137555: Mycolic-Acid-Condensation

Reaction: cis-cyclopropane-keto-meroacid-1-AMP + Carboxy hexacosanoyl-CoA + H2O = CO2 + CoA + AMP + cis-cyclopropane-keto-meroacid-1-mycolate
Not balanced or not checked.
Compounds:
- cis-cyclopropane-keto-meroacid-1-AMP (MNXM11065; seedM:cpd16940)
- Carboxy hexacosanoyl-CoA (MNXM2219; biggM:chexccoa)
- H2O (WATER; mnx:WATER), H2O, charge 0, SMILES [H]O[H]
- CO2 (MNXM13; chebi:16526), CO2, charge 0, SMILES O=C=O
- CoA (MNXM727276; chebi:57287), C21H32N7O16P3S, charge -4, SMILES CC(C)(COP(=O)([O-])OP(=O)([O-])OC[C@H]1O[C@@H](N2C=NC3=C2N=CN=C3N)[C@H](O)[C@@H]1OP(=O)([O-])[O-])[C@@H](O)C(=O)NCCC(=O)NCCS
- AMP (MNXM728294; chebi:456215), C10H12N5O7P, charge -2, SMILES NC1=NC=NC2=C1N=CN2[C@@H]1O[C@H](COP(=O)([O-])[O-])[C@@H](O)[C@H]1O
- cis-cyclopropane-keto-meroacid-1-mycolate (MNXM8433; seedM:cpd16935)

The same reaction in each source database:
- ModelSEED rxn13514 (Mycolic-Acid-Condensation; MYCON7): H2O + carboxy hexacosanoyl-CoA + cis-cyclopropane-keto-meroacid-1-AMP = CoA + CO2 + AMP + cis-cyclopropane-keto-meroacid-1-mycolate
